(5Z,8Z,11Z,14Z,17Z-eicosapentaenoyl) ethanolamine + H2O = (5Z,8Z,11Z,14Z,17Z)-eicosapentaenoate + ethanolamine
Rhea reaction RHEA:35519

Left side:
- (5Z,8Z,11Z,14Z,17Z-eicosapentaenoyl) ethanolamine [(5Z,8Z,11Z,14Z,17Z)-icosapentaenoylethanolamine]: CHEBI:71467; formula C22H35NO2, charge 0; SMILES CC/C=C\C/C=C\C/C=C\C/C=C\C/C=C\CCCC(=O)NCCO
- H2O [water]: CHEBI:15377; formula H2O, charge 0; SMILES O
Right side:
- (5Z,8Z,11Z,14Z,17Z)-eicosapentaenoate [all-cis-5,8,11,14,17-icosapentaenoate]: CHEBI:58562; formula C20H29O2, charge -1; SMILES CC/C=C\C/C=C\C/C=C\C/C=C\C/C=C\CCCC(=O)[O-]
- ethanolamine [ethanolaminium(1+)]: CHEBI:57603; formula C2H8NO, charge 1; SMILES [NH3+]CCO
Reaction SMILES (left to right): CC/C=C\C/C=C\C/C=C\C/C=C\C/C=C\CCCC(=O)NCCO.[H]O[H]>>CC/C=C\C/C=C\C/C=C\C/C=C\C/C=C\CCCC(=O)[O-].[NH3+]CCO
Status: approved, chemically balanced.
Specific form of: an N-acylethanolamine + H2O = ethanolamine + a fatty acid (RHEA:39995)

Enzymes curated in Swiss-Prot (1 proteins, 1 organisms):
- Caenorhabditis elegans: faah-1, Fatty acid amide hydrolase 1 (Q17449; physiological direction left-to-right; experimental; PMID:21562563)

Literature: PMID:21562563
